Spartalizumab (USAN/INN)
KEGG drug D11605
Also called: Spartalizumab (genetical recombination) (JAN)

## Properties
* Type: Peptide Monoclonal antibody
* Sequence: (Heavy chain) EVQLVQSGAE VKKPGESLRI SCKGSGYTFT TYWMHWVRQA TGQGLEWMGN IYPGTGGSNF DEKFKNRVTI TADKSTSTAY MELSSLRSED TAVYYCTRWT TGTGAYWGQG TTVTVSSAST KGPSVFPLAP CSRSTSESTA ALGCLVKDYF PEPVTVSWNS GALTSGVHTF PAVLQSSGLY SLSSVVTVPS SSLGTKTYTC NVDHKPSNTK VDKRVESKYG PPCPPCPAPE FLGGPSVFLF PPKPKDTLMI SRTPEVTCVV VDVSQEDPEV QFNWYVDGVE VHNAKTKPRE EQFNSTYRVV SVLTVLHQDW LNGKEYKCKV SNKGLPSSIE KTISKAKGQP REPQVYTLPP SQEEMTKNQV SLTCLVKGFY PSDIAVEWES NGQPENNYKT TPPVLDSDGS FFLYSRLTVD KSRWQEGNVF SCSVMHEALH NHYTQKSLSL SLG (Light chain) EIVLTQSPAT LSLSPGERAT LSCKSSQSLL DSGNQKNFLT WYQQKPGQAP RLLIYWASTR ESGVPSRFSG SGSGTDFTFT ISSLEAEDAA TYYCQNDYSY PYTFGQGTKV EIKRTVAAPS VFIFPPSDEQ LKSGTASVVC LLNNFYPREA KVQWKVDNAL QSGNSQESVT EQDSKDSTYS LSSTLTLSKA DYEKHKVYAC EVTHQGLSSP VTKSFNRGEC (Disulfide bridge: H22-H96, H131-L220, H144-H200, H223-H'223, H226-H'226, H258-H318, H364-H422, H'22-H'96, H'131-L'220, H'144-H'200, H'258-H'318, H'364-H'422, L23-L94, L140-L200, L'23-L'94, L'140-L'200)

## Efficacy
* Antineoplastic, Immune checkpoint inhibitor, Anti-PD-1 antibody

## Targets
* PDCD1 (PD1, CD279)

## Pathways of the targets
* Cell adhesion molecule (CAM) interaction (hsa04514)
* T cell receptor signaling pathway (hsa04660)
* PD-L1 expression and PD-1 checkpoint pathway in cancer (hsa05235)

## Class
* Antineoplastic
* DG02938  Immune checkpoint inhibitor

## Classification
* Drug groups > Antineoplastic > DG02938  Immune checkpoint inhibitor
* Target-based classification of drugs > Cell surface molecules and ligands > Other cell surface molecules > Immune checkpoints > PDCD1 (PD1, CD279)

## Cross-references
* CAS: 1935694-88-4
* PubChem: 405226472
